Ortholog: DNA helicase MCM8
KEGG ortholog K10737
Symbol: MCM8
EC: 5.6.2.4

Diseases
- Premature ovarian failure (H00627)

Functional classification
- KEGG Orthology (KO) > Brite Hierarchies > Protein families: genetic information processing > DNA replication proteins
- KEGG Orthology (KO) > Brite Hierarchies > Protein families: genetic information processing > DNA repair and recombination proteins
- Enzymes > 5. Isomerases > 5.6  Isomerases altering macromolecular conformation > 5.6.2  Enzymes altering nucleic acid conformation > 5.6.2.4  DNA 3'-5' helicase
- DNA replication proteins > Eukaryotic type > DNA Replication Initiation Factors > Other initiation factors
- DNA repair and recombination proteins > Eukaryotic type > DSBR (double strand breaks repair) > HR (homologous recombination) > Other HR factors

Genes in model organisms
- Homo sapiens (human): MCM8
- Mus musculus (house mouse): Mcm8
- Arabidopsis thaliana (thale cress): MCM8
- Rattus norvegicus (rat): Mcm8
- Danio rerio (zebrafish): mcm8
- Oryza sativa japonica (Japanese rice): MCM8

Cross-references
- GO: 0097362

References
- Nishimura K et al. Mcm8 and Mcm9 form a complex that functions in homologous recombination repair induced by DNA interstrand crosslinks. Mol Cell 47:511-22 (2012) doi:10.1016/j.molcel.2012.05.047
- Park J et al. The MCM8-MCM9 complex promotes RAD51 recruitment at DNA damage sites to facilitate homologous recombination. Mol Cell Biol 33:1632-44 (2013) doi:10.1128/MCB.01503-12
